L-threonine biosynthesis in Salmonella newport (strain SL254)

Class: Amino-acid biosynthesis

Sub-pathway: L-threonine from L-aspartate
Step 4 of 5: Homoserine kinase, gene thrB (SNSL254_A0003), UniProt B4T6C6, EC 2.7.1.39
  L-homoserine + ATP = O-phospho-L-homoserine + ADP + H(+) [RHEA:13985]
  Location: Cytoplasm
  Evidence for the pathway: by sequence model
